Reaction catalysed:
- 2-oxoaldehyde + NAD(+) + H2O = a 2-oxocarboxylate + NADH + 2 H(+)
Rhea reactions: 2-oxoaldehyde + NAD(+) + H2O = a 2-oxocarboxylate + NADH + 2 H(+) (RHEA:22276)

This is EC 1.2.1.23, 2-oxoaldehyde dehydrogenase (NAD(+)).
Other names: alpha-ketoaldehyde dehydrogenase; methylglyoxal dehydrogenase
Class: Oxidoreductases (EC 1.-.-.-) > Acting on the aldehyde or oxo group of donors (EC 1.2.-.-) > With NAD(+) or NADP(+) as acceptor (EC 1.2.1.-)
Comments:
- Not identical with EC 1.2.1.49.
